IFT122: pathway-derived functional interactions
Reactome functional interaction network. Organism: Homo sapiens.

- IFT122 acts on [activation] GLI1, GLI2, GLI3, SUFU.
- IFT122 is functionally linked, without direction, to [same complex, shared input] CLUAP1, DYNC2H1, DYNC2I1, DYNC2I2, DYNC2LI1, DYNLL1, DYNLL2, DYNLRB1, DYNLRB2, GPR161, IFT140, IFT172, IFT20, IFT22, IFT25, IFT27, IFT43, IFT46, IFT52, IFT56, IFT57, IFT70B, IFT74, IFT80, IFT81, IFT88, KIF3A, KIF3B, KIF3C, KIFAP3, TRAF3IP1, TTC21B, TULP3, WDR19, WDR35.
- IFT122 is functionally linked, without direction, to [same reaction] FUZ, GNAS, INTU, MKS1, OFD1, RPGRIP1L.